OR9G1: pathway-derived functional interactions
Reactome functional interaction network. Organism: Homo sapiens.

- OR9G1 is functionally linked, without direction, to [same complex, shared input] GNAL, GNB1, GNG13.